Doxorubicin (part 10 of 10)
Mus musculus, Comparative Toxicogenomics Database, MeSH D004317

- Doxorubicin results in increased positive regulation of cell population proliferation, in Blood Platelets (PMID 28710503)
- NSC 23766 promotes the reaction [Doxorubicin results in increased positive regulation of cell population proliferation], in Blood Platelets (PMID 28710503)
- Doxorubicin results in increased positive regulation of collagen biosynthetic process, in Kidney (PMID 28318631)
- Doxorubicin results in increased positive regulation of collagen biosynthetic process, in Myocardium (PMID 32068018)
- Nanotubes, Carbon promotes the reaction [Doxorubicin results in increased positive regulation of collagen biosynthetic process], in Myocardium (PMID 32068018)
- Niclosamide inhibits the reaction [Doxorubicin results in increased positive regulation of collagen biosynthetic process], in Kidney (PMID 28318631)
- Doxorubicin results in decreased positive regulation of erythrocyte differentiation, in Blood (PMID 28710503)
- Lovastatin inhibits the reaction [Doxorubicin results in decreased positive regulation of erythrocyte differentiation], in Blood (PMID 28710503)
- 3,3'-diindolylmethane inhibits the reaction [Doxorubicin results in increased positive regulation of inflammatory response], in Heart, Myocardium (PMID 38327044)
- Doxorubicin results in increased positive regulation of inflammatory response, in Spleen (PMID 38943348)
- Doxorubicin results in increased positive regulation of inflammatory response, in Heart, Myocardium (PMID 38327044)
- Doxorubicin results in increased positive regulation of intrinsic apoptotic signaling pathway by p53 class mediator, in Induced Pluripotent Stem Cells, Myocytes, Cardiac, Cells, Cultured (PMID 29653124)
- Doxorubicin results in decreased positive regulation of leukocyte proliferation, in Blood (PMID 28710503)
- Doxorubicin results in increased positive regulation of leukocyte proliferation, in Blood (PMID 32068018)
- Nanotubes, Carbon promotes the reaction [Doxorubicin results in increased positive regulation of leukocyte proliferation], in Blood (PMID 32068018)
- 3,3'-diindolylmethane inhibits the reaction [Doxorubicin results in increased positive regulation of lipid catabolic process], in Heart (PMID 38327044)
- Doxorubicin affects positive regulation of lipid catabolic process, in Heart (PMID 23695218)
- Doxorubicin affects positive regulation of lipid catabolic process, in Serum (PMID 23695218)
- Doxorubicin results in increased positive regulation of lipid catabolic process, in Heart (PMID 37257577, 37499777, 38327044)
- epalrestat analog inhibits the reaction [Doxorubicin results in increased positive regulation of lipid catabolic process], in Heart (PMID 37257577)
- GRK2 promotes the reaction [Doxorubicin results in increased positive regulation of lipid catabolic process], in Heart (PMID 39914624)
- Resveratrol inhibits the reaction [Doxorubicin affects positive regulation of lipid catabolic process], in Heart (PMID 23695218)
- Resveratrol inhibits the reaction [Doxorubicin affects positive regulation of lipid catabolic process], in Serum (PMID 23695218)
- Doxorubicin results in increased positive regulation of lymphocyte differentiation, in Blood (PMID 32068018)
- Nanotubes, Carbon promotes the reaction [Doxorubicin results in increased positive regulation of lymphocyte differentiation], in Blood (PMID 32068018)
- [Doxorubicin co-treated with Resveratrol] results in decreased positive regulation of mitotic cell cycle, in Cell Line, Tumor (PMID 26969377)
- Doxorubicin results in decreased positive regulation of mitotic cell cycle, in Cell Line, Tumor (PMID 26969377)
- Doxorubicin results in increased positive regulation of mitotic cell cycle, in Heart (PMID 28710503)
- Lovastatin inhibits the reaction [Doxorubicin results in increased positive regulation of mitotic cell cycle], in Heart (PMID 28710503)
- NSC 23766 inhibits the reaction [Doxorubicin results in increased positive regulation of mitotic cell cycle], in Heart (PMID 28710503)
- [Doxorubicin co-treated with Resveratrol] results in increased positive regulation of necrotic cell death, in Cell Line, Tumor (PMID 26969377)
- Doxorubicin results in increased positive regulation of necrotic cell death, in Myocytes, Cardiac (PMID 24072175)
- Doxorubicin results in increased positive regulation of necrotic cell death, in Cell Line, Tumor (PMID 26969377)
- rhodioloside inhibits the reaction [Doxorubicin results in increased positive regulation of necrotic cell death], in Myocytes, Cardiac (PMID 24072175)
- Doxorubicin results in increased positive regulation of neutrophil differentiation, in Blood (PMID 32068018)
- Nanotubes, Carbon promotes the reaction [Doxorubicin results in increased positive regulation of neutrophil differentiation], in Blood (PMID 32068018)
- 3,3'-diindolylmethane inhibits the reaction [Doxorubicin results in increased positive regulation of nitric oxide biosynthetic process], in Heart (PMID 38327044)
- Doxorubicin results in increased positive regulation of nitric oxide biosynthetic process, in Heart (PMID 37257577, 38327044)
- epalrestat analog inhibits the reaction [Doxorubicin results in increased positive regulation of nitric oxide biosynthetic process], in Heart (PMID 37257577)
- Doxorubicin results in increased positive regulation of organ growth, in Heart (PMID 32068018)
- 2,3,5,4'-tetrahydroxystilbene 2-O-glucopyranoside inhibits the reaction [Doxorubicin results in increased positive regulation of oxidoreductase activity], in Mesangial Cells, Cell Line (PMID 29064158)
- 2,3,5,4'-tetrahydroxystilbene 2-O-glucopyranoside inhibits the reaction [[Doxorubicin results in increased positive regulation of oxidoreductase activity] which results in increased oxidation of Sulfhydryl Compounds], in Mesangial Cells, Cell Line (PMID 29064158)
- Doxorubicin results in increased positive regulation of oxidoreductase activity, in Mesangial Cells, Cell Line (PMID 29064158)
- [Doxorubicin results in increased positive regulation of oxidoreductase activity] which results in increased oxidation of Sulfhydryl Compounds, in Mesangial Cells, Cell Line (PMID 29064158)
- 6-chloro-2,3,4,9-tetrahydro-1H-carbazole-1-carboxamide inhibits the reaction [Resveratrol inhibits the reaction [Doxorubicin results in increased positive regulation of proteasomal protein catabolic process]], in Heart (PMID 25665036)
- Doxorubicin results in increased positive regulation of proteasomal protein catabolic process, in Heart (PMID 25665036, 25896364)
- Resveratrol inhibits the reaction [Doxorubicin results in increased positive regulation of proteasomal protein catabolic process], in Heart (PMID 25665036)
- sirtinol inhibits the reaction [Resveratrol inhibits the reaction [Doxorubicin results in increased positive regulation of proteasomal protein catabolic process]], in Heart (PMID 25665036)
- 6-chloro-2,3,4,9-tetrahydro-1H-carbazole-1-carboxamide inhibits the reaction [Resveratrol inhibits the reaction [Doxorubicin results in increased positive regulation of protein ubiquitination]], in Heart (PMID 25665036)
- Doxorubicin results in increased positive regulation of protein ubiquitination, in Heart (PMID 25665036, 25896364)
- Resveratrol inhibits the reaction [Doxorubicin results in increased positive regulation of protein ubiquitination], in Heart (PMID 25665036)
- sirtinol inhibits the reaction [Resveratrol inhibits the reaction [Doxorubicin results in increased positive regulation of protein ubiquitination]], in Heart (PMID 25665036)
- Acetylcysteine inhibits the reaction [Doxorubicin results in increased positive regulation of reactive oxygen species biosynthetic process], in Blood Vessels (PMID 31158416)
- [Doxorubicin co-treated with Resveratrol] results in increased positive regulation of reactive oxygen species biosynthetic process, in Cell Line, Tumor (PMID 26969377)
- Doxorubicin results in increased positive regulation of reactive oxygen species biosynthetic process, in Cell Line, Tumor (PMID 26969377)
- Doxorubicin results in increased positive regulation of reactive oxygen species biosynthetic process, in Myocytes, Cardiac (PMID 24902966, 37453608)
- Doxorubicin results in increased positive regulation of reactive oxygen species biosynthetic process, in Blood Vessels (PMID 31158416)
- Doxorubicin results in increased positive regulation of reactive oxygen species biosynthetic process, in Heart, Myocytes, Cardiac (PMID 36309171)
- Doxorubicin results in increased positive regulation of reactive oxygen species biosynthetic process, in Heart (PMID 37499777, 39914624)
- FNDC5 protein modified form inhibits the reaction [Doxorubicin results in increased positive regulation of reactive oxygen species biosynthetic process], in Heart (PMID 37499777)
- GRK2 promotes the reaction [Doxorubicin results in increased positive regulation of reactive oxygen species biosynthetic process], in Heart (PMID 39914624)
- Metformin inhibits the reaction [Doxorubicin results in increased positive regulation of reactive oxygen species biosynthetic process], in Myocytes, Cardiac (PMID 37453608)
- Quercetin inhibits the reaction [Doxorubicin results in increased positive regulation of reactive oxygen species biosynthetic process], in Myocytes, Cardiac (PMID 24902966)
- RAB10 protein inhibits the reaction [Doxorubicin results in increased positive regulation of reactive oxygen species biosynthetic process], in Heart, Myocytes, Cardiac (PMID 36309171)
- Doxorubicin affects positive regulation of response to oxidative stress (PMID 23695218)
- Resveratrol inhibits the reaction [Doxorubicin affects positive regulation of response to oxidative stress] (PMID 23695218)
- Doxorubicin results in decreased positive regulation of superoxide dismutase activity, in Myocytes, Cardiac (PMID 24902966)
- Quercetin inhibits the reaction [Doxorubicin results in decreased positive regulation of superoxide dismutase activity], in Myocytes, Cardiac (PMID 24902966)
- Doxorubicin inhibits the reaction [Acetylcholine inhibits the reaction [[Potassium Chloride co-treated with Norepinephrine] results in increased positive regulation of vasoconstriction]], in Aorta (PMID 31158416)
- Doxorubicin results in decreased primary ovarian follicle growth, in Ovarian Follicle (PMID 36925030)
- Resveratrol inhibits the reaction [Doxorubicin results in decreased primary ovarian follicle growth], in Ovarian Follicle (PMID 36925030)
- Doxorubicin affects prostaglandin metabolic process, in Serum (PMID 36587877)
- [Doxorubicin affects prostaglandin metabolic process] which affects the abundance of Dinoprostone, in Serum (PMID 36587877)
- [Huang Qi co-treated with fuzi drug herbal] affects the reaction [[Doxorubicin affects prostaglandin metabolic process] which affects the abundance of Dinoprostone], in Serum (PMID 36587877)
- Doxorubicin results in increased protein K48-linked ubiquitination, in Heart (PMID 39089415)
- [Doxorubicin results in increased protein K48-linked ubiquitination] which results in increased ubiquitination of NFE2L2 protein, in Heart (PMID 39089415)
- Micafungin inhibits the reaction [[Doxorubicin results in increased protein K48-linked ubiquitination] which results in increased ubiquitination of NFE2L2 protein], in Heart (PMID 39089415)
- Doxorubicin affects protein lipidation, in Heart (PMID 39725191)
- Doxorubicin results in increased protein lipidation, in Myocytes, Cardiac (PMID 36639017)
- OTUD7B protein inhibits the reaction [Doxorubicin results in increased protein lipidation], in Myocytes, Cardiac (PMID 36639017)
- Sirolimus inhibits the reaction [OTUD7B protein inhibits the reaction [Doxorubicin results in increased protein lipidation]], in Myocytes, Cardiac (PMID 36639017)
- 3,8-dihydroxy-6H-dibenzo(b,d)pyran-6-one inhibits the reaction [Doxorubicin affects protein lipidation involved in autophagosome assembly], in Heart (PMID 39725191)
- 3-methyladenine inhibits the reaction [3,8-dihydroxy-6H-dibenzo(b,d)pyran-6-one inhibits the reaction [Doxorubicin affects protein lipidation involved in autophagosome assembly]], in Heart (PMID 39725191)
- Canagliflozin inhibits the reaction [Doxorubicin results in increased protein lipidation involved in autophagosome assembly], in Heart (PMID 39631538)
- corosolic acid inhibits the reaction [Doxorubicin results in decreased protein lipidation involved in autophagosome assembly], in Heart Ventricles (PMID 34296331)
- Doxorubicin affects protein lipidation involved in autophagosome assembly, in Heart (PMID 39725191)
- Doxorubicin results in decreased protein lipidation involved in autophagosome assembly, in Heart Ventricles (PMID 34296331)
- Doxorubicin results in increased protein lipidation involved in autophagosome assembly, in Heart (PMID 39631538)
- Doxorubicin results in increased protein modification process, in Heart (PMID 30734460)
- Genistein inhibits the reaction [Doxorubicin results in increased protein modification process], in Heart (PMID 30734460)
- Doxorubicin results in increased protein poly-ADP-ribosylation (PMID 31174020)
- N-(oxo-5,6-dihydrophenanthridin-2-yl)-N,N-dimethylacetamide hydrochloride inhibits the reaction [Doxorubicin results in increased protein poly-ADP-ribosylation] (PMID 31174020)
- 6-chloro-2,3,4,9-tetrahydro-1H-carbazole-1-carboxamide inhibits the reaction [Resveratrol inhibits the reaction [Doxorubicin results in increased protein ubiquitination]], in Muscles (PMID 26450947)
- Doxorubicin results in increased protein ubiquitination, in Muscles (PMID 26450947)
- Doxorubicin results in increased protein ubiquitination, in Heart (PMID 40035845)
- Resveratrol inhibits the reaction [Doxorubicin results in increased protein ubiquitination], in Muscles (PMID 26450947)
- sirtinol inhibits the reaction [Resveratrol inhibits the reaction [Doxorubicin results in increased protein ubiquitination]], in Muscles (PMID 26450947)
- Doxorubicin affects pyruvate metabolic process, in Heart (PMID 36100043)
- Doxorubicin affects pyruvate metabolic process, in Serum (PMID 36587877)
- [Doxorubicin affects pyruvate metabolic process] which affects the abundance of phenylpyruvic acid, in Serum (PMID 36587877)
- [Doxorubicin affects pyruvate metabolic process] which results in increased abundance of Phosphoenolpyruvate, in Heart (PMID 36100043)
- fuzi drug herbal affects the reaction [[Doxorubicin affects pyruvate metabolic process] which affects the abundance of phenylpyruvic acid], in Serum (PMID 36587877)
- [Huang Qi co-treated with fuzi drug herbal] affects the reaction [[Doxorubicin affects pyruvate metabolic process] which affects the abundance of phenylpyruvic acid], in Serum (PMID 36587877)
- Doxorubicin results in increased reactive oxygen species biosynthetic process, in Embryo, Mammalian, Myocytes, Cardiac, Cells, Cultured (PMID 27155237)
- Doxorubicin results in increased reactive oxygen species biosynthetic process, in Cell Line, Tumor (PMID 29775573)
- Doxorubicin results in increased reactive oxygen species biosynthetic process, in Heart (PMID 29775573, 30734460)
- Genistein inhibits the reaction [Doxorubicin results in increased reactive oxygen species biosynthetic process], in Heart (PMID 30734460)
- indole-3-carbinol inhibits the reaction [Doxorubicin results in increased reactive oxygen species biosynthetic process], in Heart (PMID 29775573)
- indole-3-carbinol promotes the reaction [Doxorubicin results in increased reactive oxygen species biosynthetic process], in Cell Line, Tumor (PMID 29775573)
- cibinetide inhibits the reaction [[Doxorubicin affects reactive oxygen species metabolic process] which results in increased abundance of Reactive Oxygen Species], in Mesenchymal Stem Cells, Cells, Cultured (PMID 32335150)
- Doxorubicin affects reactive oxygen species metabolic process, in Myocytes, Cardiac (PMID 36639017)
- Doxorubicin affects reactive oxygen species metabolic process, in Mesenchymal Stem Cells, Cells, Cultured, Intracellular Space (PMID 32335150)
- Doxorubicin affects reactive oxygen species metabolic process, in Liver, Cell Line (PMID 36811345)
- [Doxorubicin affects reactive oxygen species metabolic process] which results in increased abundance of Reactive Oxygen Species, in Mesenchymal Stem Cells, Cells, Cultured (PMID 32335150)
- [Doxorubicin affects reactive oxygen species metabolic process] which results in increased abundance of Reactive Oxygen Species, in Myocytes, Cardiac (PMID 36639017)
- [Doxorubicin affects reactive oxygen species metabolic process] which results in increased abundance of Reactive Oxygen Species, in Liver, Cell Line (PMID 36811345)
- [Doxorubicin co-treated with Staurosporine] results in increased reactive oxygen species metabolic process, in Neurons, Cell Line (PMID 23293585)
- Doxorubicin results in increased reactive oxygen species metabolic process, in Neurons, Cell Line (PMID 23293585)
- naringin inhibits the reaction [[Doxorubicin affects reactive oxygen species metabolic process] which results in increased abundance of Reactive Oxygen Species], in Liver, Cell Line (PMID 36811345)
- OTUD7B protein inhibits the reaction [[Doxorubicin affects reactive oxygen species metabolic process] which results in increased abundance of Reactive Oxygen Species], in Myocytes, Cardiac (PMID 36639017)
- Resveratrol inhibits the reaction [Doxorubicin results in increased reactive oxygen species metabolic process], in Neurons, Cell Line (PMID 23293585)
- Sirolimus inhibits the reaction [OTUD7B protein inhibits the reaction [[Doxorubicin affects reactive oxygen species metabolic process] which results in increased abundance of Reactive Oxygen Species]], in Myocytes, Cardiac (PMID 36639017)
- 3,8-dihydroxy-6H-dibenzo(b,d)pyran-6-one inhibits the reaction [Doxorubicin affects regulation of cell size], in Heart (PMID 39725191)
- Doxorubicin affects regulation of cell size, in Melanocytes, Cell Line, Tumor (PMID 39097071)
- Doxorubicin affects regulation of cell size, in Heart (PMID 39725191)
- 5-hydroxydecanoic acid inhibits the reaction [Sildenafil Citrate inhibits the reaction [Doxorubicin results in decreased regulation of mitochondrial membrane potential]], in Myocytes, Cardiac, Cells, Cultured (PMID 15811867)
- Acetylcysteine inhibits the reaction [Doxorubicin affects regulation of mitochondrial membrane potential], in Myocytes, Cardiac, Cells, Cultured (PMID 29061315)
- Doxorubicin affects regulation of mitochondrial membrane potential, in Myocytes, Cardiac, Cells, Cultured (PMID 29061315)
- Doxorubicin affects regulation of mitochondrial membrane potential, in Cell Line, Tumor (PMID 29775573)
- Doxorubicin affects regulation of mitochondrial membrane potential, in Myocardium, Mitochondria (PMID 39089415)
- Doxorubicin inhibits the reaction [Quercetin affects regulation of mitochondrial membrane potential], in Skin, Cell Line, Tumor (PMID 15538571)
- Doxorubicin results in decreased regulation of mitochondrial membrane potential, in Myocytes, Cardiac, Cells, Cultured (PMID 15811867)
- genipin promotes the reaction [Doxorubicin affects regulation of mitochondrial membrane potential], in Myocytes, Cardiac, Cells, Cultured (PMID 29061315)
- indole-3-carbinol promotes the reaction [Doxorubicin affects regulation of mitochondrial membrane potential], in Cell Line, Tumor (PMID 29775573)
- Micafungin inhibits the reaction [Doxorubicin affects regulation of mitochondrial membrane potential], in Myocardium, Mitochondria (PMID 39089415)
- Sildenafil Citrate inhibits the reaction [Doxorubicin results in decreased regulation of mitochondrial membrane potential], in Myocytes, Cardiac, Cells, Cultured (PMID 15811867)
- Doxorubicin results in increased response to oxidative stress, in Heart (PMID 18006777)
- Doxorubicin results in increased response to oxidative stress, in Plasma (PMID 19342159)
- Doxorubicin results in increased response to oxidative stress, in Heart Ventricles, Myocardium (PMID 20543097)
- N-gamma-glutamylcysteine ethyl ester inhibits the reaction [Doxorubicin results in increased response to oxidative stress], in Plasma (PMID 19342159)
- schizandrin B inhibits the reaction [Doxorubicin results in increased response to oxidative stress], in Heart (PMID 18006777)
- Tadalafil inhibits the reaction [Doxorubicin results in increased response to oxidative stress], in Heart Ventricles, Myocardium (PMID 20543097)
- Doxorubicin affects riboflavin metabolic process, in Heart (PMID 36100043)
- [Doxorubicin affects riboflavin metabolic process] which results in increased abundance of Riboflavin, in Heart (PMID 36100043)
- Doxorubicin affects ribonucleoside metabolic process, in Heart (PMID 36100043)
- [Doxorubicin affects ribonucleoside metabolic process] which results in decreased abundance of Cytidine, in Heart (PMID 36100043)
- Doxorubicin affects ribose phosphate metabolic process, in Heart (PMID 36100043)
- [Doxorubicin affects ribose phosphate metabolic process] which results in decreased abundance of ribose-5-phosphate, in Heart (PMID 36100043)
- Doxorubicin results in decreased sperm motility, in Spermatozoa (PMID 31174020)
- N-(oxo-5,6-dihydrophenanthridin-2-yl)-N,N-dimethylacetamide hydrochloride inhibits the reaction [Doxorubicin results in decreased sperm motility], in Spermatozoa (PMID 31174020)
- Doxorubicin affects sphingolipid metabolic process, in Kidney (PMID 39922518)
- [Doxorubicin affects sphingolipid metabolic process] which results in increased abundance of Psychosine, in Kidney (PMID 39922518)
- Doxorubicin affects steroid metabolic process, in Serum (PMID 36587877)
- [Doxorubicin affects steroid metabolic process] which affects the abundance of Deoxycholic Acid, in Serum (PMID 36587877)
- [Doxorubicin affects steroid metabolic process] which affects the abundance of Taurochenodeoxycholic Acid, in Serum (PMID 36587877)
- fuzi drug herbal affects the reaction [[Doxorubicin affects steroid metabolic process] which affects the abundance of Deoxycholic Acid], in Serum (PMID 36587877)
- fuzi drug herbal affects the reaction [[Doxorubicin affects steroid metabolic process] which affects the abundance of Taurochenodeoxycholic Acid], in Serum (PMID 36587877)
- Huang Qi affects the reaction [[Doxorubicin affects steroid metabolic process] which affects the abundance of Taurochenodeoxycholic Acid], in Serum (PMID 36587877)
- [Huang Qi co-treated with fuzi drug herbal] affects the reaction [[Doxorubicin affects steroid metabolic process] which affects the abundance of Taurochenodeoxycholic Acid], in Serum (PMID 36587877)
- Doxorubicin affects succinate metabolic process, in Heart (PMID 36100043)
- Doxorubicin affects succinate metabolic process, in Serum (PMID 36587877)
- [Doxorubicin affects succinate metabolic process] which affects the abundance of Succinic Acid, in Serum (PMID 36587877)
- [Doxorubicin affects succinate metabolic process] which results in increased abundance of Succinic Acid, in Heart (PMID 36100043)
- fuzi drug herbal affects the reaction [[Doxorubicin affects succinate metabolic process] which affects the abundance of Succinic Acid], in Serum (PMID 36587877)
- [Huang Qi co-treated with fuzi drug herbal] affects the reaction [[Doxorubicin affects succinate metabolic process] which affects the abundance of Succinic Acid], in Serum (PMID 36587877)
- Acetylcysteine inhibits the reaction [Doxorubicin results in increased superoxide anion generation], in Myocytes, Cardiac, Cells, Cultured, Mitochondria (PMID 29061315)
- Doxorubicin affects superoxide anion generation, in Heart Ventricles (PMID 28608983)
- [Doxorubicin affects superoxide anion generation] which results in increased abundance of Superoxides, in Heart Ventricles (PMID 28608983)
- Doxorubicin results in increased superoxide anion generation, in Myocytes, Cardiac, Cells, Cultured, Mitochondria (PMID 29061315)
- Folic Acid inhibits the reaction [[Doxorubicin affects superoxide anion generation] which results in increased abundance of Superoxides], in Heart Ventricles (PMID 28608983)
- genipin promotes the reaction [Doxorubicin results in increased superoxide anion generation], in Myocytes, Cardiac, Cells, Cultured, Mitochondria (PMID 29061315)
- NG-Nitroarginine Methyl Ester inhibits the reaction [[Doxorubicin affects superoxide anion generation] which results in increased abundance of Superoxides], in Heart Ventricles (PMID 28608983)
- cibinetide inhibits the reaction [Doxorubicin results in decreased superoxide dismutase activity], in Mesenchymal Stem Cells, Cells, Cultured (PMID 32335150)
- Doxorubicin results in decreased superoxide dismutase activity, in Kidney (PMID 24799355)
- Doxorubicin results in decreased superoxide dismutase activity, in Heart (PMID 28608983, 29775573, 35667395)
- Doxorubicin results in decreased superoxide dismutase activity, in Plasma (PMID 30885636)
- Doxorubicin results in decreased superoxide dismutase activity, in Liver (PMID 37867446)
- Doxorubicin results in decreased superoxide dismutase activity, in Mesenchymal Stem Cells, Cells, Cultured (PMID 32335150)
- Doxorubicin results in decreased superoxide dismutase activity, in Myocardium (PMID 39089415)
- Doxorubicin results in increased superoxide dismutase activity, in Heart (PMID 29061315)
- Exenatide inhibits the reaction [Doxorubicin results in decreased superoxide dismutase activity], in Plasma (PMID 30885636)
- Folic Acid inhibits the reaction [Doxorubicin results in decreased superoxide dismutase activity], in Heart (PMID 28608983)
- indole-3-carbinol inhibits the reaction [Doxorubicin results in decreased superoxide dismutase activity], in Heart (PMID 29775573)
- Meloxicam inhibits the reaction [Doxorubicin results in decreased superoxide dismutase activity], in Kidney (PMID 24799355)
- Micafungin inhibits the reaction [Doxorubicin results in decreased superoxide dismutase activity], in Myocardium (PMID 39089415)
- SIRT1 protein affects the reaction [Doxorubicin results in decreased superoxide dismutase activity], in Heart (PMID 37030624)
- Caffeine promotes the reaction [Doxorubicin results in increased T cell migration], in Skin, Cell Line, Tumor (PMID 36807623)
- Doxorubicin promotes the reaction [Caffeine results in increased T cell migration], in Skin, Cell Line, Tumor (PMID 36807623)
- Doxorubicin promotes the reaction [CEBPB protein alternative form promotes the reaction [[Chloroquine co-treated with Bortezomib] results in increased T cell migration]], in Mammary Glands, Animal, Cell Line, Tumor (PMID 30482226)
- Doxorubicin results in increased T cell migration, in Skin, Cell Line, Tumor (PMID 36807623)
- Doxorubicin results in increased tissue remodeling, in Heart (PMID 40035845)
- Doxorubicin affects tyrosine metabolic process, in Kidney (PMID 36100043)
- [Doxorubicin affects tyrosine metabolic process] which results in increased abundance of Tyrosine, in Kidney (PMID 36100043)
- Doxorubicin results in increased urea cycle, in Serum (PMID 29481770)
- Hesperidin inhibits the reaction [Doxorubicin results in increased urea cycle], in Serum (PMID 29481770)
- Doxorubicin affects urea metabolic process, in Heart (PMID 36100043)
- [Doxorubicin affects urea metabolic process] which results in increased abundance of Urea, in Heart (PMID 36100043)
- Doxorubicin results in increased vacuole organization, in Heart, Cytoplasm (PMID 36587877)
- Doxorubicin results in increased vacuole organization, in Heart, Myocytes, Cardiac (PMID 31570982)
- Doxorubicin results in increased vacuole organization, in Myocytes, Cardiac (PMID 35134463)
- [fuzi drug herbal co-treated with Huang Qi] inhibits the reaction [Doxorubicin results in increased vacuole organization], in Heart, Cytoplasm (PMID 36587877)
- fuzi drug herbal inhibits the reaction [Doxorubicin results in increased vacuole organization], in Heart, Cytoplasm (PMID 36587877)
- Huang Qi inhibits the reaction [Doxorubicin results in increased vacuole organization], in Heart, Cytoplasm (PMID 36587877)
- MIRLET7F-2 mRNA affects the reaction [Doxorubicin results in increased vacuole organization], in Heart, Myocytes, Cardiac (PMID 31570982)
- SIRT4 protein inhibits the reaction [Doxorubicin results in increased vacuole organization], in Myocytes, Cardiac (PMID 35134463)
- Doxorubicin results in increased vasculature development, in Uterus (PMID 36925030)
- Resveratrol inhibits the reaction [Doxorubicin results in increased vasculature development], in Uterus (PMID 36925030)
- Doxorubicin results in decreased white fat cell proliferation, in Epididymis (PMID 39706312)
- Doxorubicin results in decreased white fat cell proliferation, in Groin (PMID 39706312)
- Doxorubicin affects xanthine metabolic process, in Heart (PMID 36100043)
- [Doxorubicin affects xanthine metabolic process] which results in increased abundance of xanthosine, in Heart (PMID 36100043)
